Lolitrem B (cpd31185) in ModelSEED biochemistry

formula C42H55NO7, charge 0, mass 685.3979; SMILES CC(C)=C[C@H]1O[C@H]2[C@H]3O[C@@]34[C@H](CC[C@@]3(C)[C@@]4(O)CC[C@H]4Cc5c([nH]c6ccc7c(c56)C[C@@H]5[C@@H](C7=O)C(C)(C)OC5(C)C)[C@@]43C)O[C@@H]2C(C)(C)O1; InChIKey HGBZMCXKHKZYBF-WZGHVFPCSA-N

KEGG C20551

Formed in:
- NADPH + O2 + H+ + Lolitrem E => 2 H2O + NADP + Lolitrem B (rxn40187)
- 3 NADPH + 3 O2 + 3 H+ + 20,21-Diprenylterpendole C => 4 H2O + 3 NADP + Lolitrem B (rxn40435)